MNXR168883: reaction in the MetaNetX namespace

Reaction: reduced [NADPH--hemoprotein reductase] + (24S)-25-epoxycholesterol + O2 = oxidized [NADPH--hemoprotein reductase] + (24S,25)-epoxy-7alpha-hydroxycholesterol + H2O
Not balanced or not checked.
Compounds:
- reduced [NADPH--hemoprotein reductase] (MNXM1090405; rheaG:11964)
- (24S)-25-epoxycholesterol (MNXM35607; chebi:41633), C27H44O2, charge 0, SMILES C[C@H](CC[C@@H]1OC1(C)C)[C@H]1CC[C@H]2[C@@H]3CC=C4C[C@@H](O)CC[C@]4(C)[C@H]3CC[C@]12C
- O2 (MNXM735438; chebi:15379), O2, charge 0, SMILES O=O
- oxidized [NADPH--hemoprotein reductase] (MNXM1090406; rheaG:11965)
- (24S,25)-epoxy-7alpha-hydroxycholesterol (MNXM146671; chebi:86146), C27H44O3, charge 0, SMILES C[C@H](CC[C@@H]1OC1(C)C)[C@H]1CC[C@H]2[C@@H]3[C@H](O)C=C4C[C@@H](O)CC[C@]4(C)[C@H]3CC[C@]12C
- H2O (WATER; mnx:WATER), H2O, charge 0, SMILES [H]O[H]

The same reaction in each source database:
- Rhea 46464: (24S)-25-epoxycholesterol + reduced [NADPH--hemoprotein reductase] + O2 = (24S,25)-epoxy-7alpha-hydroxycholesterol + oxidized [NADPH--hemoprotein reductase] + H2O + H(+)
